Regulon: S15 regulon
Species: Mannheimia succiniciproducens MBEL55E
Database: RegPrecise 3
Biological process: Ribosome biogenesis
Regulator family: RF00114
Regulog: S15 - Pasteurellales
Regulator type: RNA regulatory element
Size: 1 genes in 1 operons
Method: comparative genomics reconstruction; positions are relative to the first gene's start codon

Regulated operons:
- rpsO. Element: GTCGTAGCTGAATTA... at -63 (score 109.8). Genes: rpsO (MS0699): SSU ribosomal protein S15p (S13e).
